NS 2028
Rattus norvegicus, Comparative Toxicogenomics Database, MeSH C111257

Effects on cell and tissue processes:
- NS 2028 inhibits the reaction [formic acid inhibits the reaction [Norepinephrine results in increased vasoconstriction]], in Aorta, Endothelium, Vascular (PMID 31199930)
